EC 3.5.1.93: glutaryl-7-aminocephalosporanic-acid acylase (BRENDA) (part 4 of 8)
Reaction: (7R)-7-(4-carboxybutanamido)cephalosporanate + H2O = (7R)-7-aminocephalosporanate + Glutarate

kcat (continued):
- 0.66 s-1 for adipyl-7-aminodesacetoxycephalosporanic acid (mutant enzyme Y178H/N266Q/F375L); Pseudomonas sp. [Otten 2007]
- 0.67 s-1 for adipyl-7-aminocephalosporanic acid (pH 7.5, 37°C, mutant enzyme F375L); Pseudomonas sp. SY-77-1 [Sio 2003]
- 0.67 s-1 for adipyl-7-aminodesacetoxycephalosporanic acid (mutant enzyme F375L); Pseudomonas sp. [Otten 2007]
- 0.67 s-1 for adipyl-7-aminodesacetoxycephalosporanic acid (pH 7.5, 37°C, mutant enzyme F375L); Pseudomonas sp. [Otten 2002]
- 0.67 s-1 for glutaryl-7-aminocephalosporanic acid (pH 7.5, 37°C, mutant enzyme F375I); Pseudomonas sp. SY-77-1 [Sio 2003]
- 0.68 s-1 for adipyl-7-aminocephalosporanic acid (pH 7.5, 37°C, mutant enzyme F375Q); Pseudomonas sp. SY-77-1 [Sio 2003]
- 0.75 s-1 for glutaryl-7-aminocephalosporanic acid (mutant enzyme N266Q/F375L); Pseudomonas sp. [Otten 2007]
- 0.8 s-1 for glutaryl-7-aminocephalosporanic acid (pH 7.5, 37°C, mutant enzyme F375Q); Pseudomonas sp. SY-77-1 [Sio 2003]
- 0.89 s-1 for glutaryl-7-aminocephalosporanic acid (mutant enzyme Y178H/N266M); Pseudomonas sp. [Otten 2007]
- 0.9 s-1 for adipyl-7-aminocephalosporanic acid (pH 7.5, 37°C, mutant enzyme F375N); Pseudomonas sp. SY-77-1 [Sio 2003]
- 0.9 s-1 for glutaryl-7-aminocephalosporanic acid (mutant enzyme N266F); Pseudomonas sp. SY-77-1 [Otten 2004]
- 0.95 s-1 for adipyl-7-aminodesacetoxycephalosporanic acid (mutant enzyme Y178H/N266H); Pseudomonas sp. [Otten 2007]
- 1.02 s-1 for glutaryl-7-aminocephalosporanic acid (pH 7.5, 37°C, mutant enzyme F375V); Pseudomonas sp. SY-77-1 [Sio 2003]
- 1.1 s-1 for glutaryl-7-aminocephalosporanic acid (mutant enzyme F375L); Pseudomonas sp. [Otten 2007]
- 1.1 s-1 for glutaryl-7-aminocephalosporanic acid (pH 7.5, 37°C, mutant enzyme F375L); Pseudomonas sp. SY-77-1, Pseudomonas sp. [Sio 2003, Otten 2002]
- 1.16 s-1 for adipyl-7-aminocephalosporanic acid (pH 7.5, 37°C, mutant enzyme F375H); Pseudomonas sp. SY-77-1 [Sio 2003]
- 1.2 s-1 for adipyl-7-aminodesacetoxycephalosporanic acid (mutant enzyme Y178H/N266M); Pseudomonas sp. [Otten 2007]
- 1.28 s-1 for succinyl-7-aminocephalosporanic acid (at 37°C, pH not specified in the publication); Pseudomonas sp. [Yin 2011]
- 1.3 s-1 for glutaryl-7-aminocephalosporanic acid (mutant enzyme N266W); Pseudomonas sp. SY-77-1 [Otten 2004]
- 1.334 s-1 for glutaryl-7-aminocephalosporanic acid (pH 7.5, 37°C, mutant enzyme F375H); Pseudomonas sp. SY-77-1 [Sio 2003]
- 1.36 s-1 for glutaryl-GGGGAA (at 37°C, pH not specified in the publication); Pseudomonas sp. [Yin 2011]
- 1.4 s-1 for glutaryl-7-aminocephalosporanic acid (mutant enzyme N266A); Pseudomonas sp. SY-77-1 [Otten 2004]
- 1.6 s-1 for glutaryl-7-aminocephalosporanic acid (mutant enzyme N266S); Pseudomonas sp. SY-77-1 [Otten 2004]
- 1.65 s-1 for glutaryl-glycine (at 37°C, pH not specified in the publication); Pseudomonas sp. [Yin 2011]
- 1.73 s-1 for glutaryl-GGGGGK (at 37°C, pH not specified in the publication); Pseudomonas sp. [Yin 2011]
- 1.8 s-1 for glutaryl-7-aminocephalosporanic acid (mutant enzyme N266M); Pseudomonas sp. SY-77-1, Pseudomonas sp. [Otten 2004, Otten 2007]
- 1.8 s-1 for glutaryl-7-aminocephalosporanic acid (pH 7.5, 37°C, mutant enzyme F375T); Pseudomonas sp. SY-77-1 [Sio 2003]
- 1.9 s-1 for adipyl-7-aminodeacetoxycephalosporanic acid (mutant enzyme N266M); Pseudomonas sp. SY-77-1 [Otten 2004]
- 1.9 s-1 for adipyl-7-aminodesacetoxycephalosporanic acid (mutant enzyme N266M); Pseudomonas sp. [Otten 2007]
- 1.96 s-1 for glutaryl-7-aminocephalosporanic acid (pH 7.5, 37°C, mutant enzyme F375N); Pseudomonas sp. SY-77-1 [Sio 2003]
- 10.4 s-1 for cephalosporin C (37°C, mutant enzyme Y269F); Pseudomonas sp. [Ishii 1995]
- 12.8 s-1 for glutaryl-EGDPPDLADQG (at 37°C, pH not specified in the publication); Pseudomonas sp. [Yin 2011]
- 13.2 s-1 for glutaryl-GDPPDLADQG (at 37°C, pH not specified in the publication); Pseudomonas sp. [Yin 2011]
- 13.8 s-1 for glutaryl-GDPP (at 37°C, pH not specified in the publication); Pseudomonas sp. [Yin 2011]
- 15.1 s-1 for glutaryl-7-aminocephalosporanic acid (37°C, mutant enzyme M164N); Pseudomonas sp. [Saito 1996]
- 16.9 s-1 for glutaryl-7-aminocephalosporanic acid (pH 8.0, 30°C, wild-type enzyme); Pseudomonas sp. 130 [Mao 2004]
- 18.1 s-1 for glutaryl-7-aminocephalosporanic acid (37°C, mutant enzyme M164A); Pseudomonas sp. [Saito 1996]
- 18.6 s-1 for glutaryl-7-aminocephalosporanic acid (37°C, mutant enzyme M164G); Pseudomonas sp. [Saito 1996]
- 2 s-1 for glutaryl-7-aminocephalosporanic acid (mutant enzyme N266C); Pseudomonas sp. SY-77-1 [Otten 2004]
- 2 s-1 for glutaryl-7-aminocephalosporanic acid (mutant enzyme N266G); Pseudomonas sp. SY-77-1 [Otten 2004]
- 2.02 s-1 for glutaryl-7-aminocephalosporanic acid (mutant enzyme F375M); Pseudomonas sp. [Otten 2007]
- 2.02 s-1 for glutaryl-7-aminocephalosporanic acid (pH 7.5, 37°C, mutant enzyme F375M); Pseudomonas sp. SY-77-1 [Sio 2003]
- 2.2 s-1 for glutaryl-7-aminocephalosporanic acid (mutant enzyme Y178H/N266H); Pseudomonas sp. [Otten 2007]
- 2.2 s-1 for glutaryl-7-aminocephalosporanic acid (pH 7.5, 37°C, mutant enzyme F375K); Pseudomonas sp. SY-77-1 [Sio 2003]
- 2.2 s-1 for glutaryl-7-aminocephalosporanic acid (pH 7.5, 37°C, mutant enzyme N266S); Pseudomonas sp. [Otten 2002]
- 2.308 s-1 for glutaryl-7-aminocephalosporanic acid (pH 7.5, 37°C, mutant enzyme F375C); Pseudomonas sp. SY-77-1 [Sio 2003]
- 2.35 s-1 for glutaryl-7-aminocephalosporanic acid (pH 7.5, 37°C, mutant enzyme F375A); Pseudomonas sp. SY-77-1 [Sio 2003]
- 2.4 s-1 for glutaryl-7-aminocephalosporanic acid (mutant enzyme N266Q); Pseudomonas sp. SY-77-1, Pseudomonas sp. [Otten 2004, Otten 2007]
- 2.46 s-1 for glutaryl-7-aminocephalosporanic acid (pH 7.5, 37°C, mutant enzyme F375G); Pseudomonas sp. SY-77-1 [Sio 2003]
- 2.5 s-1 for glutaryl-7-aminocephalosporanic acid (mutant enzyme Y178H); Pseudomonas sp. [Otten 2007]
- 2.5 s-1 for glutaryl-7-aminocephalosporanic acid (mutant enzyme Y178H/N266Q/F375L); Pseudomonas sp. [Otten 2007]
- 2.91 s-1 for cephalosporin C (37°C, mutant enzyme Y270F); Pseudomonas sp. [Ishii 1995]
- 3.1 s-1 for glutaryl-7-aminocephalosporanic acid (mutant enzyme N266H); Pseudomonas sp. SY-77-1, Pseudomonas sp. [Otten 2004, Otten 2007]
- 3.1 s-1 for glutaryl-7-aminocephalosporanic acid (pH 7.5, 37°C, mutant enzyme F229L); Pseudomonas sp. [Otten 2002]
- 3.1 s-1 for glutaryl-7-aminocephalosporanic acid (pH 7.5, 37°C, mutant enzyme F375S); Pseudomonas sp. SY-77-1 [Sio 2003]
- 3.1 s-1 for glutaryl-tryptophan (at 37°C, pH not specified in the publication); Pseudomonas sp. [Yin 2011]
- 3.2 s-1 for glutaryl-gamma-Glu-Cys-Gly (at 37°C, pH not specified in the publication); Pseudomonas sp. [Yin 2011]
- 3.3 s-1 for glutaryl-7-aminocephalosporanic acid (pH 7.5, 37°C, mutant enzyme N266H); Pseudomonas sp. [Otten 2002]
- 3.3 s-1 for glutaryl-7-aminocephalosporanic acid (pH 8.0, 37°C, beta-subunit mutant W4T); Pseudomonas sp. 130 [Huang 2002]
- 3.4 s-1 for glutaryl-7-aminocephalosporanic acid (pH 8.0, 30°C, beta-subunitmutant enzyme E455L); Pseudomonas sp. 130 [Mao 2004]
- 3.5 s-1 for glutaryl-7-aminocephalosporanic acid (pH 7.5, 37°C, mutant enzyme M271V/Q291K/T374S); Pseudomonas sp. [Otten 2002]
- 3.6 s-1 for glutaryl-7-aminocephalosporanic acid (pH 8.0, 37°C, beta-subunit mutant W4A); Pseudomonas sp. 130 [Huang 2002]
- 3.64 s-1 for glutaryl-7-aminocephalosporanic acid (pH 7.5, 37°C, mutant enzyme F375Y); Pseudomonas sp. SY-77-1 [Sio 2003]
- 3.8 s-1 for glutaryl-7-aminocephalosporanic acid (pH 8.0, 37°C, beta-subunit mutant W4L); Pseudomonas sp. 130 [Huang 2002]
- 4 s-1 for glutaryl-7-aminocephalosporanic acid (pH 7.5, 37°C, wild-type enzyme); Pseudomonas sp. SY-77-1 [Sio 2003]
- 4 s-1 for glutaryl-7-aminocephalosporanic acid (wild-type enzyme); Pseudomonas sp. SY-77-1 [Otten 2004]
- 4.1 s-1 for glutaryl-7-aminocephalosporanic acid (wild type enzyme); Pseudomonas sp. [Otten 2007]
- 4.3 s-1 for glutaryl-7-aminocephalosporanic acid (pH 7.5, 37°C, wild-type enzyme); Pseudomonas sp. [Otten 2002]
- 4.8 s-1 for glutaryl-GDAADAADKG (at 37°C, pH not specified in the publication); Pseudomonas sp. [Yin 2011]
- 49.8 s-1 for glutaryl-7-aminocephalosporanic acid (37°C, wild-type enzyme); Pseudomonas sp. [Saito 1996]
- 5 s-1 for glutaryl-7-aminocephalosporanic acid (pH 8.0, 37°C, beta-subunit mutant W4F); Pseudomonas sp. 130 [Huang 2002]
- 5.4 s-1 for glutaryl-glycyl-proline (at 37°C, pH not specified in the publication); Pseudomonas sp. [Yin 2011]
- 5.5 s-1 for glutaryl-7-aminocephalosporanic acid (pH 8.0, 37°C, beta-subunit mutant W4H); Pseudomonas sp. 130 [Huang 2002]
- 5.9 s-1 for glutaryl-7-aminocephalosporanic acid (pH 8.0, 37°C, beta-subunit mutant W4Y); Pseudomonas sp. 130 [Huang 2002]
- 5.93 s-1 for cephalosporin C (37°C, wild-type enzyme); Pseudomonas sp. [Ishii 1995]
- 6.05 s-1 for glutaryl-7-aminocephalosporanic acid (pH 8.0, 37°C, mutant enzyme Y126F); Brevibacillus laterosporus [Yau 2006]
- 6.1 s-1 for glutaryl-7-aminocephalosporanic acid (pH 8.0, 30°C, beta-subunitmutant enzyme H23D); Pseudomonas sp. 130 [Mao 2004]
- 6.2 s-1 for glutaryl-alanyl-proline (at 37°C, pH not specified in the publication); Pseudomonas sp. [Yin 2011]
- 6.5 s-1 for glutaryl-7-aminocephalosporanic acid (pH 8.0, 30°C, beta-subunit mutant enzyme H23Q); Pseudomonas sp. 130 [Mao 2004]
- 6.6 s-1 for glutaryl-7-aminocephalosporanic acid (pH 8.0, 30°C, beta-subunitmutant enzyme E455Q); Pseudomonas sp. 130 [Mao 2004]
- 7.1 s-1 for glutaryl-7-aminocephalosporanic acid (at 37°C, pH not specified in the publication); Pseudomonas sp. [Yin 2011]
- 7.16 s-1 for glutaryl-7-aminocephalosporanic acid (pH 8.0, 37°C, mutant enzyme Y126A); Brevibacillus laterosporus [Yau 2006]
- 7.54 s-1 for glutaryl-7-aminocephalosporanic acid (pH 8.0, 37°C, wild-type enzyme); Brevibacillus laterosporus [Yau 2006]
- 7.8 s-1 for glutaryl-7-aminocephalosporanic acid (pH 8.0, 37°C, wild-type enzyme); Pseudomonas sp. 130 [Huang 2002]
- 8.29 s-1 for glutaryl-7-aminocephalosporanic acid (37°C, mutant enzyme M164Q); Pseudomonas sp. [Saito 1996]
- 9.4 s-1 for cephalosporin C (37°C, mutant enzyme Y269Y); Pseudomonas sp. [Ishii 1995]
- 9.4 s-1 for glutaryl-7-aminocephalosporanic acid (pH 8.0, 30°C, beta-subunitmutant enzyme E455D); Pseudomonas sp. 130 [Mao 2004]
- for glutaryl-7-aminocephalosporanic acid (pH 8.0, 37°C, mutant enzyme Y126F); Brevibacillus laterosporus [Yau 2006]

kcat/KM:
- 0.000315 mM-1 s-1 for cephalosporin C (deletion mutant D2(227-AM-228), pH 8.5, 37°C); Pseudomonas sp. [Zhang 2014]
- 0.000419 mM-1 s-1 for cephalosporin C (wild-type enzyme, pH 8.5, 37°C); Pseudomonas sp. [Zhang 2014]
- 0.000424 mM-1 s-1 for cephalosporin C (deletion mutant D4(212-ADLA-215), pH 8.5, 37°C); Pseudomonas sp. [Zhang 2014]
- 0.00068 mM-1 s-1 for cephalosporin C (at 37°C, pH not specified in the publication); Pseudomonas sp. [Yin 2011]
- 0.01 mM-1 s-1 for glutarylaniline (at 37°C, pH not specified in the publication); Pseudomonas sp. [Yin 2011]
- 0.04 mM-1 s-1 for 4-(glutarylamino)benzoic acid (at 37°C, pH not specified in the publication); Pseudomonas sp. [Yin 2011]
- 0.1 mM-1 s-1 for gamma-Glu-Cys-Gly (at 37°C, pH not specified in the publication); Pseudomonas sp. [Yin 2011]
- 0.4 mM-1 s-1 for succinyl-7-aminocephalosporanic acid (at 37°C, pH not specified in the publication); Pseudomonas sp. [Yin 2011]
- 0.5 mM-1 s-1 for glutaryl-gamma-Glu-Cys-Gly (at 37°C, pH not specified in the publication); Pseudomonas sp. [Yin 2011]
- 0.53 mM-1 s-1 for glutaryl-glycine (at 37°C, pH not specified in the publication); Pseudomonas sp. [Yin 2011]
- 0.56 mM-1 s-1 for glutaryl-tryptophan (at 37°C, pH not specified in the publication); Pseudomonas sp. [Yin 2011]
- 0.81 mM-1 s-1 for glutaryl-GGGGAA (at 37°C, pH not specified in the publication); Pseudomonas sp. [Yin 2011]
- 12 mM-1 s-1 for glutaryl-GDAADAADKG (at 37°C, pH not specified in the publication); Pseudomonas sp. [Yin 2011]
- 14.2 mM-1 s-1 for glutaryl-7-aminocephalosporanic acid (at 37°C, pH not specified in the publication); Pseudomonas sp. [Yin 2011]
- 20 mM-1 s-1 for glutaryl-GDPPDLADQG (at 37°C, pH not specified in the publication); Pseudomonas sp. [Yin 2011]
- 3.41 mM-1 s-1 for 7-aminocephalosporanic acid (E423/E442Q/D445N mutant, pH and temperature not specified in the publication); Bacillus subtilis [Suzuki 2010]
- 4 mM-1 s-1 for glutaryl-GGGGGK (at 37°C, pH not specified in the publication); Pseudomonas sp. [Yin 2011]
- 4.7 mM-1 s-1 for glutaryl-EGDPPDLADQG (at 37°C, pH not specified in the publication); Pseudomonas sp. [Yin 2011]
- 40 mM-1 s-1 for glutaryl-GDPP (at 37°C, pH not specified in the publication); Pseudomonas sp. [Yin 2011]
- 6.4 mM-1 s-1 for glutaryl-glycyl-proline (at 37°C, pH not specified in the publication); Pseudomonas sp. [Yin 2011]
- 8.5 mM-1 s-1 for glutaryl-alanyl-proline (at 37°C, pH not specified in the publication); Pseudomonas sp. [Yin 2011]

Specific activity:
- 6810 U/l in a 5l fermentor; Achromobacter xylosoxidans [Nupura 2008]
- double mutant H296S/H309S exhibits 22fold enhanced specificity and reactivity for cephalosporin C over the natural substrate glutaryl-7-aminocephalosporanic acid; Pseudomonas sp. [Anandan 2010]
- immobilized enzyme, on LX-1000EP support, 81 U/g wet resin; Pseudomonas sp. SE83 [Zhu 2011]
- it is possible to immobilize up to 85 IU/g at 25°C that corresponds to 200 IU/g at 37°C; unidentified [Lopez-Gallego 2004]
- purified enzyme 10 U/mg wet resin; Pseudomonas sp. SE83 [Zhu 2011]
- 0.28 µmol/min/mg (LB Miller broth medium); Pseudomonas sp. [Volonte 2008]
- 1.6 µmol/min/mg (crude extract, at 37°C); Brevundimonas diminuta [Khatuntseva 2007]
- 10 µmol/min/mg (after 6fold purification, at 37°C); Brevundimonas diminuta [Khatuntseva 2007]
- 100 µmol/min/mg; Brevundimonas diminuta [Aramori 1992]
- 11.3 µmol/min/mg (beta-subunit mutant enzyme K198A); Pseudomonas sp. [Zhang 2005]
- 11.4 µmol/min/mg (optimized conditions, SB3 medium, 12.5 g NaCl/l, 0.6 mM IPTG); Pseudomonas sp. [Volonte 2008]
- 11.6 µmol/min/mg (beta-subunit mutant enzyme R121A); Pseudomonas sp. [Zhang 2005]
- 11.8 µmol/min/mg (wild-type enzyme); Pseudomonas sp. [Zhang 2005]
- 12 µmol/min/mg; Pseudomonas sp. 130 [Li 1998]
- 12 µmol/min/mg (beta-subunit mutant enzyme D286A); Pseudomonas sp. [Zhang 2005]
- 12.3 µmol/min/mg (mutant enzyme with mutation Y151F in alpha-subunit and mutation Q50N in beta-subunit); Pseudomonas sp. [Zhang 2005]
- 125 µmol/min/mg (purification step HiTrap chelating chromatography); Pseudomonas sp. [Volonte 2008]
- 13 µmol/min/mg; Pseudomonas sp. 130 [Mao 2004]
- 133 µmol/min/mg (purification step PD10 desalting); Pseudomonas sp. [Volonte 2008]
- 14.4 µmol/min/mg (alpha-subunit mutant enzyme Y151F); Pseudomonas sp. [Zhang 2005]
- 16.6 µmol/min/mg; Pseudomonas sp. [Ishiye 1992]
- 17.4 µmol/min/mg (beta-subunit mutant enzyme Q50N/K198A); Pseudomonas sp. [Zhang 2005]
- 17.5 µmol/min/mg (beta-subunit mutant enzyme Q50N); Pseudomonas sp. [Zhang 2005]
- 3.4 µmol/min/mg (recombinant enzyme, crude extract, pH 8.0, 37°C); Brevundimonas diminuta [Ma 2015]
- 3.7 µmol/min/mg (purification step crude extract); Pseudomonas sp. [Volonte 2008]
- 5.3 µmol/min/mg; Brevibacillus laterosporus [Aramori 1992]
- 7.1 µmol/min/mg; Pseudomonas sp. [Aramori 1992]

Function:
- a deep cavity constitutes the active site, structure overview. The nucleophilic catalytic serine residue, Ser1beta, is situated at the base of the active site cavity, ligand covalently binds to the catalytic serine residue forming a tetrahedral adduct and mimickingc the transition state of the enzyme for both the maturation step and the catalysis of the substrates; Pseudomonas sp. [Golden 2013]
- based on structural information, a catalytic mechanism of the class III enzyme from Pseudomonas sp. strain N176 is proposed: like other N-terminal hydrolases, the N-terminal amine group acts as a base to deprotonate the hydroxyl group of the same residue. Subsequently, the N-terminal Ser1beta performs a nucleophilic attack to the carbonyl group of the substrate, resulting in the formation of a tetrahedral intermediate, which is stabilized by the oxyanion hole formed by the side chain of Asn242beta and the backbone amino group of His70beta. The reaction proceeds to cephalosporin C hydrolysis via the release of 7-aminocephalosporanic acid and the subsequent nucleophilic attack of a water molecule. Cephalosporin C (CPC) substrate binding structure and kinetics, simulation of the enzyme-substrate complex, detailed overview. The barrier results from the binding of a CPC molecule to three gatekeeper residues (S369beta, S460beta, E86alpha) at the entrance to the binding pocket, modeling using the enzyme's crystal structure, PDB ID 4HSR; Pseudomonas sp. N176 [Ferrario 2019]
- cephalosporin acylase structure, PDB ID 1or0, is used to construct a three-dimensional homology model of aculeacin A acylase (EC 3.5.1.70), and docking simulation with substrate ligands. Cephalosporin acylase mutant has the deep narrow binding pocket for the long-chain fatty acyl group of the echinocandin molecule. Docking study, overview; Pseudomonas sp. SY-77-1 [Isogai 2015]
- structure-activity modelling using wild-type and mutant enzymes, active site structures, overview; Pseudomonas sp. N176 [Tian 2017]
- substrate binding, molecular modeling study, overview; Pseudomonas sp. [Conti 2014]
- the protein structure of Pseudomonas SE83 CCA is obtained through the computational modeling with X-ray crystal structure of Pseudomonas N176 CCA (PDB accession code 4HST) as the template, three-dimensional structure, homology modeling, overview. The key residue of the enzyme, 1Ser of beta-subunit, is located in the active-site cavity, which is on the opposite side to the C-terminal of beta-subunit; Pseudomonas sp. [Luo 2014]
- three-dimensional structure model of wild-type enzyme, overview; Pseudomonas sp. [Wang 2012]
- evolution (phylogenetic analysis and active site evolution concerning cephalosporin C binding, overview); Pseudomonas sp. [Conti 2014]
- evolution (the antibiotic acylases belong to the N-terminal nucleophile hydrolase superfamily); Pseudomonas sp. SY-77-1 [Isogai 2015]
- evolution (the enzyme is a member of the N-terminal nucleophile (Ntn) hydrolase superfamily, in which the precursor gene is translated into a single polypeptide chain and then folded into a self-activating pre-protein activated by intramolecular double cleavages); Pseudomonas sp. [Zhang 2014]
- metabolism (antibiotic acylases cephalosporin acylase and penicillin G acylase (EC 3.5.1.11) catalyze the deacylation of beta-lactam antibiotics, while aculeacin A acylase (EC 3.5.1.70) is known to be an alternative acylase class catalyzing the deacylation of echinocandin or cyclic lipopeptide antibiotic compounds); Pseudomonas sp. SY-77-1 [Isogai 2015]
- physiological function (cephalosporin C acylase is the key enzyme catalyst for the hydrolysis of cephalosporin C (CPC), which directly produces the important cephalosporin antibiotic 7-aminocephalosporanic acid (7-ACA). 7-ACA is an important cephalosporin nucleus for the synthesis of many widely used beta-lactam antibiotics); Pseudomonas sp. SE83 [Xu 2018]

Localisation:
- intracellular; Pseudomonas nitroreducens [Chen 1995]

Post-translational modification:
- proteolytic modification (His23beta is essential for autoproteolysis, Glu455beta is responsible for the efficiency of the process); Pseudomonas sp. 130 [Mao 2004]
- proteolytic modification (a first autoproteolytic cleavage site of the pro-enzyme is G239-S240, a second cleavage site is A232-S233, determined by tandem MS/MS analysis of the purified alpha-subunit C-terminus); Pseudomonas sp. [Zhang 2014]
- proteolytic modification (activation of precursor consists of primary and secondary autoproteolytic cleavages, generating a terminal residue with both a nucleophile and a base and releasing a nine amino acid spacer peptide. Precursor activation is likely triggered by conformational constraints within the spacer peptide, probably inducing a peptide flip. Autoproteolytic site solvent molecules, which have been trapped in a hydrophobic environment by the spacer peptide, may play a role as a general base for nucleophilic attack. The activation results in building up a catalytic triad composed of Ser170/His192/Glu624. The triad is not linked to the usual hydroxyl but the free R-amino group of the N-terminal serine residue of the native enzyme. Stabilization of a transient hydroxazolidine ring during autoproteolysis would be critical during the N to O acyl shift); Pseudomonas sp. GK16 [Kim 2003]
- proteolytic modification (the enzyme is processed in two sequential steps of intramolecular autoproteolysis involving two distinct proteolytic mechanisms, the first mediatzed by a serine residue and the second by a glutamate); Pseudomonas sp. [Kim 2006]
- proteolytic modification (the enzyme is synthesized as a single folded precursor protein made of 782 amino acid residues that, once folded, undergoes an autocatalytic processing event to produce the mature alpha/beta heterodimer, an internal linker segment of ten residues (GDASDAAGGG) is removed from the pre-enzyme between the final alpha- and beta-chains, maturation process, overview); Pseudomonas sp. [Golden 2013]
- proteolytic modification (the enzyme is translated as an inactive single chain precursor, being post-translationally modified into an active enzyme. The post-translational modification takes place in two steps. The first intramolecular autocatalytic proteolysis takes place at one end of the spacer peptide by a nucleophilic Ser or Thr, which in turn becomes a new N-terminal Ser or Thr. The second intermolecular modification cleaves off the other end of the spacer peptide by another enzyme molecule); Brevundimonas diminuta [Kim 2001b]
- proteolytic modification (the gene encoding the enzyme is expressed as a precursor polypeptide consisting of a signal peptide followed by alpha- and beta-subunits, which are separated by a spacer peptide. Removing the signal peptide has little effect on precursor processing or enzyme activity. The precursor is supposed to be processed autocatalytically, probably intramolecularly); Pseudomonas sp. 130 [Li 1999]

Variants:
- cephalosporin C acylase has the potential to transform cephalosporin C to 7-aminocephalosporanic acid which is an important intermediate for production of broad-spectrum semisynthetic cephalosporins. Selection of medium components and parameters like temperature, pH, carbon sources, nitrogen sources, and inoculum level for the optimal production of cephalosporin C acylase by Pseudomonas species, overview. The biotransformation is conducted utilizing all optimized parameters for the production of cephalosporin C acylase. The maximum CCA acylase activity is detected at 72 h of incubation. The highest CCA activity for Pseudomonas species of 42.9 U/ml is detected at 72 h of incubation at pH 8.0 and 30°C; Pseudomonas sp. D13 [Jobanputra 2015]
- computational design of thermostable mutants for cephalosporin C acylase from Pseudomonas strain SE83, overview. Redesign to enhance its stability by repacking the hydrophobic core regions and reconstructing the protein-protein interactions in the segment interface regions. Single point mutations Asn2betaThr, Asn2betaVal, Cys470betaSer, Leu154betaPhe, and Leu180betaPhe in hydrophobic core regions, and Ala100alphaSer and Ala37betaSer in segment-segment interface regions, increase the Tm by 4.7-19.7°C, while combining these confirmed single mutations increases the Tm by up to 20.5°C. Construction of six multiple-point variants with negative calculated folding free energy changes. At a reaction temperature of 37°C, the catalytic efficiencies of the design template, and mutants M1, M11, and M13 are 2.72, 2.48, 0.42, and 0.64 U/mg/ mM, respectively. At 50°C, the catalytic efficiencies are 0.475, 0.70, 0.80, and 0.92 U/mg/mM, respectively; Pseudomonas sp. SE83 [Xu 2018]
- construction of 14 mutants with deletion in the alpha-C-terminal region, the majority of the fragment-deleted mutant proteins completely lose their activity due to failure of the first autocleavage, while mutant proteins D2 (227-AM-228 deletion) and D4 (212-ADLA-215 deletion) formally activate into mature enzyme with high activity. The Kcat/Kmvalues of mutant proteins D2 and D4 are 46% and 102% higher than that of wild-type control, respectively; Pseudomonas sp. [Zhang 2014]
- deletion of the signal peptide and mutation in the alpha-subunit of the acylase has little influence on its posttranslational processing and its kinetic parameters; Pseudomonas sp. 130 [Li 1998]
- in a stirred tank reactor, during catalysis with immobilized cephalosporin C acylase (CCA), the microenvironmental pH drops to pH 7.2 in a nonbuffered system (with the pH maintained at pH 8.5 by adding alkali) due to the existence of diffusional resistance. The immobilized CCA only catalyzes only five batch reactions, suggesting that the sharp pH gradient impairs the enzyme stability. To buffer the protons produced in the hydrolysis of cephalosporin C by CCA, phosphate and bicarbonate buffers are introduced. When CCA is catalyzed with 0.1 M ammonium bicarbonate buffer, no obvious gradient between the bulk solution and intraparticle pH is detected, and the catalysis of 15 batch reactions is achieved. Accordingly, with 0.2 M ammonium bicarbonate buffer in a packed bed reactor, the immobilized CCA exhibits continuous catalysis with high conversion rates (over 95%) for 21 days. Reactions with ammonium bicarbonate buffer shows significant increases in the stability and catalytic efficiency of the immobilized CCA in different reactors compared to those in nonbuffered systems. Set-up for measurement of internal pH at different positions in the packed-bed reactor, overview; Pseudomonas sp. SE83 [Chang 2019]
- mutant screening of H57betaS/H70betaS triple mutants generated by site-saturation mutagenesis, introduction of multiple mutations, overview; Pseudomonas sp. [Conti 2014]
- mutation V68betaA at the active site causes a loss in protein stability. The lost stability because is recovered by introducing mutations L154betaF and L180betaF at hydrophobic core regions. Mutation V68betaA in the six-residue mutant provides more space to accommodate the bulky side chain of cephalosporin C, which can help in designing cephalosporin C acylase mutants with higher activities and the practical one-step enzymatic route to prepare 7-aminocephalosporanic acid at industrial-scale levels; Pseudomonas sp. N176 [Tian 2017]
- one-pot conversion of cephalosporin C by using an optimized two-enzyme process, producing 7-aminocephalosporanic acid (7-ACA) and involving D-amino acid oxidase (DAAO, EC 1.4.3.3) and glutaryl-7-aminocephalosporanic acid acylase (GA, EC 3.5.1.93). Stability of the employed biocatalysts when incubated at 25°C in 20 mM phosphate buffer, pH 8.0, overview. The two enzymes are used in one-pot and in a soluble form. By adding 4.5 kU/l of both RgDAAO and wild-type VAC, 50 mM cephalosporin C is fully converted in about 7 hours although only 30 mM 7-ACA is produced; Pseudomonas sp. N176 [Conti 2015]
- optimization of enzyme protein engineering for biocatalytic production of cephalosporins, molecular dynamics simulations with wild-type enzyme and mutant M6, analysis of access of the substrate cephalosporin C from the bulk to the active site and stability of the enzyme-substrate complex. In both variants, cephalosporin C is binding to a non-productive substrate binding site (E86alpha, S369beta, S460beta) at the entrance to the binding pocket, preventing substrate access. A second non-productive binding site (G372beta, W376beta, L457beta) is identified within the binding pocket, which competes with the active site for substrate binding; Pseudomonas sp. N176 [Ferrario 2019]

References:
[Saito 1996] Saito, Y.; Fujimura, T.; Ishii, Y.; Noguchi, Y.; Miura, T.; Niwa, M.; Shimomura, K. Oxidative modification of a cephalosporin C acylase from Pseudomonas strain N176 and site-directed mutagenesis of the gene (1996), Appl. Environ. Microbiol., 62, 2919-2925.
[Zhang 2005] Zhang, W.; Liu, Y.; Zheng, H.; Yang, S.; Jiang, W. Improving the activity and stability of GL-7-ACA acylase CA130 by site-directed mutagenesis (2005), Appl. Environ. Microbiol., 71, 5290-5296.
[Sio 2003] Sio, C.F.; Otten, L.G.; Cool, R.H.; Quax, W.J. Analysis of a substrate specificity switch residue of cephalosporin acylase (2003), Biochem. Biophys. Res. Commun., 312, 755-760.
[Kim 2003] Kim, J.K.; Yang, I.S.; Rhee, S.; Dauter, Z.; Lee, Y.S.; Park, S.S.; Kim, K.H. Crystal structures of glutaryl 7-aminocephalosporanic acid acylase: insight into autoproteolytic activation (2003), Biochemistry, 42, 4084-4093.
[Ishiye 1992] Ishiye, M.; Niwa, M. Nucleotide sequence and expression in Escherichia coli of the cephalosporin acylase gene of a Pseudomonas strain (1992), Biochim. Biophys. Acta, 1132, 233-239.
[Chen 1995] Chen, M.C.; Chen, L.L.; Lee, Y.H.; Wen, C.Y.; Chu, W.S. Screening and characterization of glutaryl-7-aminocephalosporanic acid acylase from Pseudomonas sp (1995), Biotechnol. Tech., 9, 859-862.
[Otten 2004] Otten, L.G.; Sio, C.F.; van der Sloot, A.M.; Cool, R.H.; Quax, W.J. Mutational analysis of a key residue in the substrate specificity of a cephalosporin acylase (2004), Chembiochem, 5, 820-825.
[Ishii 1995] Ishii, Y.; Saito, Y.; Fujimura, T.; Sasaki, H.; Noguchi, Y.; Yamada, H.; Niwa, M.; Shimomura, K. High-level production, chemical modification and site-directed mutagenesis of a cephalosporin C acylase from Pseudomonas strain N176 (1995), Eur. J. Biochem., 230, 773-778.
[Li 1999] Li, Y.; Chen, J.; Jiang, W.; Mao, X.; Zhao, G.; Wang, E. In vivo post-translational processing and subunit reconstitution of cephalosporin acylase from Pseudomonas sp. 130 (1999), Eur. J. Biochem., 262, 713-719.
[Kim 2001b] Kim, S.; Kim, Y. Active site residues of cephalosporin acylase are critical not only for enzymatic catalysis but also for post-translational modification (2001), J. Biol. Chem., 276, 48376-48381.
[Huang 2002] Huang, X.; Zeng, R.; Ding, X.; Mao, X.; Ding, Y.; Rao, Z.; Xie, Y.; Jiang, W.; Zhao, G. Affinity alkylation of the Trp-B4 residue of the beta -subunit of the glutaryl 7-aminocephalosporanic acid acylase of Pseudomonas sp. 130 (2002), J. Biol. Chem., 277, 10256-10264.
[Otten 2002] Otten, L.G.; Sio, C.F.; Vrielink, J.; Cool, R.H.; Quax, W.J. Altering the substrate specificity of cephalosporin acylase by directed evolution of the beta-subunit (2002), J. Biol. Chem., 277, 42121-42127.
[Lopez-Gallego 2004] Lopez-Gallego, F.; Betancor, L.; Hidalgo, A.; Mateo, C.; Guisan, J.M.; Fernandez-Lafuente, R. Optimization of an industrial biocatalyst of glutaryl acylase: Stabilization of the enzyme by multipoint covalent attachment onto new amino-epoxy Sepabeads (2004), J. Biotechnol., 111, 219-227.
[Aramori 1992] Aramori, I.; Fukagawa, M.; Tsumura, M.; Iwami, M.; Ono, H.; Ishitani, Y.; Koji, H.; Kohsaka, M.; Ueda, Y.; Imanaka, H. Comparative characterization of new glutaryl 7-ACA and cephalosporin C acylases (1992), J. Ferment. Bioeng., 73, 185-192.
[Li 1998] Li, Y.; Jiang, W.; Yang, Y.; Zhao, G.; Wang, E. Overproduction and purification of glutaryl 7-amino cephalosporanic acid acylase (1998), Protein Expr. Purif., 12, 233-238.
[Mao 2004] Mao, X.; Wang, W.; Jiang, W.; Zhao, G.P. His23beta and Glu455beta of the Pseudomonas sp. 130 glutaryl-7-amino cephalosporanic acid acylase are crucially important for efficient autoproteolysis and enzymatic catalysis (2004), Protein J., 23, 197-204.
[Yau 2006] Yau, M.H.; Wang, J.; Tsang, P.W.; Fong, W.P. J1 acylase, a glutaryl-7-aminocephalosporanic acid acylase from Bacillus laterosporus J1, is a member of the alpha/beta-hydrolase fold superfamily (2006), FEBS Lett., 580, 1465-1471.
[Kim 2006] Kim, J.K.; Yang, I.S.; Shin, H.J.; Cho, K.J.; Ryu, E.K.; Kim, S.H.; Park, S.S.; Kim, K.H. Insight into autoproteolytic activation from the structure of cephalosporin acylase: a protein with two proteolytic chemistries (2006), Proc. Natl. Acad. Sci. USA, 103, 1732-1737.
[Khatuntseva 2007] Khatuntseva, S.A.; Eldarov, M.A.; Lopatin, S.A.; Zeinalov, O.A.; Skryabin, K.G. Cloning and expression of variants of the glutaryl-7-aminocephalosporic acid acylase of the bacterium Brevundimonas diminuta in Escherichia coli cells (2007), Appl. Biochem. Microbiol., 43, 414-421.
[Otten 2007] Otten, L.G.; Sio, C.F.; Reis, C.R.; Koch, G.; Cool, R.H.; Quax, W.J. A highly active adipyl-cephalosporin acylase obtained via rational randomization (2007), FEBS J., 274, 5600-5610.
[Nupura 2008] Nupura, H.; Asmita, T.; Sharath, B.; Asmita, P. Media optimization for the production of cephalosporin C acylase from a novel bacterial source: Alcaligenes xylosoxidans MTCC *491 (2008), Res. J. Biotechnol., 3, 16-21.
[Volonte 2008] Volonte, F.; Marinelli, F.; Gastaldo, L.; Sacchi, S.; Pilone, M.S.; Pollegioni, L.; Molla, G. Optimization of glutaryl-7-aminocephalosporanic acid acylase expression in E. coli (2008), Protein Expr. Purif., 61, 131-137.
[Anandan 2010] Anandan, A.; Vallet, C.; Coyle, T.; Moustafa, I.M.; Vrielink, A. Crystallization and preliminary diffraction analysis of an engineered cephalosporin acylase (2010), Acta Crystallogr. Sect. F, 66, 808-810.
[Suzuki 2010] Suzuki, H.; Yamada, C.; Kijima, K.; Ishihara, S.; Wada, K.; Fukuyama, K.; Kumagai, H. Enhancement of glutaryl-7-aminocephalosporanic acid acylase activity of gamma-glutamyltranspeptidase of Bacillus subtilis (2010), Biotechnol. J., 5, 829-837.
[Zhu 2011] Zhu, X.; Luo, H.; Chang, Y.; Su, H.; Li, Q.; Yu, H.; Shen, Z. Characteristic of immobilized cephalosporin C acylase and its application in one-step enzymatic conversion of cephalosporin C to 7-aminocephalosporanic acid (2011), World J. Microbiol. Biotechnol., 27, 823-829.
[Yin 2011] Yin, J.; Deng, Z.; Zhao, G.; Huang, X. The N-terminal nucleophile serine of cephalosporin acylase executes the second autoproteolytic cleavage and acylpeptide hydrolysis (2011), J. Biol. Chem., 286, 24476-24486.
[Wang 2012] Wang, Y.; Yu, H.; Song, W.; An, M.; Zhang, J.; Luo, H.; Shen, Z. Overexpression of synthesized cephalosporin C acylase containing mutations in the substrate transport tunnel (2012), J. Biosci. Bioeng., 113, 36-41.
[Luo 2014] Luo, H.; Zhao, H.; Chang, Y.; Wang, Q.; Yu, H.; Shen, Z. Oriented immobilization and characterization of a poly-lysine-tagged cephalosporin C acylase on glyoxyl agarose support (2014), Appl. Biochem. Biotechnol., 175, 2114-2123.
[Golden 2013] Golden, E.; Paterson, R.; Tie, W.; Anandan, A.; Flematti, G.; Molla, G.; Rosini, E.; Pollegioni, L.; Vrielink, A. Structure of a class III engineered cephalosporin acylase: Comparisons with class I acylase and implications for differences in substrate specificity and catalytic activity (2013), Biochem. J., 451, 217-226.
[Conti 2014] Conti, G.; Pollegioni, L.; Molla, G.; Rosini, E. Strategic manipulation of an industrial biocatalyst - evolution of a cephalosporin C acylase (2014), FEBS J., 281, 2443-2455.
[Zhang 2014] Zhang, J.; Yu, H.; Wang, Y.; Luo, H.; Shen, Z. Determination of the second autoproteolytic cleavage site of cephalosporin C acylase and the effect of deleting its flanking residues in the alpha-C-terminal region (2014), J. Biotechnol., 184, 138-145.
[Tian 2017] Tian, Y.; Huang, X.; Li, Q.; Zhu, Y. Computational design of variants for cephalosporin C acylase from Pseudomonas strain N176 with improved stability and activity (2017), Appl. Microbiol. Biotechnol., 101, 621-632 .
[Jobanputra 2015] Jobanputra, A.; Vasait, R. Cephalosporin C acylase from Pseudomonas species production and enhancement of its activity by optimization of process parameters (2015), Biocatal. Agricult. Biotechnol., 4, 465-470 .
[Ma 2015] Ma, X.; Su, E.; Deng, S.; Wei, D. An effective method for extraction of glutaryl-7-aminocephalosporanic acid acylase from recombinant E. coli cells (2015), Biotechnol. Bioprocess Eng., 20, 718-724 .
[Chang 2019] Chang, Y.; Tong, S.; Luo, H.; Liu, Z.; Qin, B.; Zhu, L.; Sun, H.; Yu, H.; Shen, Z. Application of ammonium bicarbonate buffer as a smart microenvironmental pH regulator of immobilized cephalosporin C acylase catalysis in different reactors (2019), Biotechnol. Prog., 35, e2846 .
[Conti 2015] Conti, G.; Pollegioni, L.; Rosini, E. One-pot conversion of cephalosporin C by using an optimized two-enzyme process (2015), Catal. Sci. Technol., 5, 1854-1863 .
[Xu 2018] Xu, Z.; Tian, Y.; Zhu, Y. Computational design of thermostable mutants for cephalosporin C acylase from Pseudomonas strain SE83 (2018), Comput. Chem. Eng., 116, 112-121 .
[Isogai 2015] Isogai, Y.; Nakayama, K. Alteration of substrate selection of antibiotic acylase from beta-lactam to echinocandin (2015), Protein Eng. Des. Sel., 29, 49-56 .
[Ferrario 2019] Ferrario, V.; Fischer, M.; Zhu, Y.; Pleiss, J. Modelling of substrate access and substrate binding to cephalosporin acylases (2019), Sci. Rep., 9, 12402 .